Regulon: RhaR regulon
Organism: Rhizobium sp. NGR234
Source: RegPrecise 3
Regulator type: Transcription factor
Regulation mode: repressor
Size: 9 genes in 2 operons
Method: comparative genomics reconstruction; positions are relative to the first gene's start codon
Biological process: Rhamnose utilization
Effector: Rhamnose
Regulator family: DeoR
Regulator locus tag: NGR_c02440
Regulog: RhaR - Rhizobiales

Regulated operons:
Operon rhaEW-rhaI
  Sites: TCAATCA-(3)-TCGATCA at -156 (score 6.4); ATGAACG-(3)-CTGATCG at -115 (score 5.7); CTGATCG-(3)-TTGATTG at -105 (score 6.1)
  rhaEW (NGR_c02430): Rhamnulose-1-phosphate aldolase (EC 4.1.2.19) / Lactaldehyde dehydrogenase (EC 1.2.1.22)
  rhaI (NGR_c02420): L-rhamnose isomerase (EC 5.3.1.14)
Operon rhaR-rhaF-rhaG-rhaH-rhaJ-rhaM-rhaK
  Sites: TCAATCA-(3)-ACGATCA at -114 (score 6.4); ATGAAAA-(3)-ATGATCG at -73 (score 5.6); ATGATCG-(3)-CTGATTG at -63 (score 6.1); CTGATTG-(3)-ATGCTCG at -53 (score 5.3)
  rhaR (NGR_c02440): Predicted transcriptional regulator for rhamnose utilization, DeoR family
  rhaF (NGR_c02450): L-rhamnose ABC transporter, periplasmic rhamnose-binding protein
  rhaG (NGR_c02460): L-rhamnose ABC transporter, duplicated ATP-binding component
  rhaH (NGR_c02470): L-rhamnose ABC transporter, permease component 1
  rhaJ (NGR_c02480): L-rhamnose ABC transporter, permease component 2
  rhaM (NGR_c02490): L-rhamnose mutarotase
  rhaK (NGR_c02500): putative rhamnulokinase
